FLT3-ITD transduces autonomous growth signals during its biosynthetic trafficking in acute myelogenous leukemia cells
FLT3-ITD transduces autonomous growth signals during its biosynthetic trafficking in acute myelogenous leukemia cells. Kouhei Yamawaki, et al. Sci Rep. 2021;11:22678. PMC8608843, F5

Model of FLT3-ITD signaling on intracellular compartments in AML cells. (Left) FLT3-wt normally moves to the PM along the secretory pathway for binding its ligand. Upon stimulation with FLT3 ligand at the cell surface, the wild-type receptor activates downstream molecules. (Right) FLT3-ITD is retained in the Golgi apparatus in AML cells. The mutant can activate kinases, such as AKT and ERK, in the perinuclear Golgi region, but not in the ER before reaching the PM. On the other hand, FLT3-ITD activates STAT5 in the ER, where it is newly synthesized.

Possible Homo sapiens genes, matched automatically to the figure's text: AKT1, AKT2, AKT3, FLT3, EPHB2, MAPK1, MAPK3, STAT5A, STAT5B
